MNXR116229: reaction in the MetaNetX namespace

Reaction: atrazine + a reduced two electron carrier + O2 = deisopropylatrazine + acetone + Acceptor + H2O
Not balanced or not checked.

The same reaction in each source database:
- MetaCyc R462-RXN: atrazine + dioxygen + a reduced two electron carrier => deethylsimazine + acetone + H2O + an oxidized electron carrier
- ModelSEED rxn41953: O2 + Atrazine + Donor-H2 = H2O + Acetone + Deisopropylatrazine + Acceptor
